E3 ubiquitin ligase: AMBRA1 (autophagy and beclin 1 regulator 1)
Species: Homo sapiens
Database: UbiBrowser, known E3 ligase substrates
Description: E3 family: DWD

Substrates (1):
- BECN1 (beclin 1): Ambra1 is an E3 ligase for lysine 63-linked ubiquitination of Beclin 1 that is required for starvation-induced autophagy; PMID 23974797
